Protein complexes predicted from mass spectrometry experiments, hu.MAP 3.0, confidence level 1 of 6 (1 is the highest)
Organism: Homo sapiens
Each line gives the genes, then the name.

UQCC4, CHODL -> Complex 03080.1
GOLGA7B, L1TD1, GOLGA7, ZDHHC5, CLDND1, ZDHHC8 -> Complex 03081.1
IL12RB1, TUBB1 -> Complex 03082.1
TBC1D8, STYXL2 -> Complex 03083.1
GPR137B, SMC2, NCAPD3, NCAPH, NCAPD2, NCAPG2, NCAPG, SMC4 -> Complex 03084.1
SPA17, ROPN1L -> Complex 03085.1
C4BPA, UBE2U -> Complex 03086.1
TEX28, TMCC1, SELENOT, TMCC3 -> Complex 03087.1
BHLHE40, CDC25A, CDC25B, HIVEP2, FOXN2, CDC34, TFAP4, PDCD4, SPANXN3, EGFLAM, ZNF704, UBE2R2, USP37, STARD8, INKA1, USP47, TRPV6, BTRC -> Complex 03088.1
NLGN4X, NLGN1, NLGN4Y, NLGN3 -> Complex 03089.1
SPRY2, EPHX1 -> Complex 03090.1
RGS20, RGS19, TTC7B, METTL26, DPP3 -> Complex 03091.1
ZNF19, ZNF621, TRIM39 -> Complex 03092.1
RBPMS2, RBPMS -> Complex 03093.1
LDLRAD4, RNF168 -> Complex 03094.1
AP1G2, AP1S2, MEA1, AP1AR, AFTPH, AP1S3, KIF13A, HEATR5B, SYNRG, AP1M2 -> Complex 03095.1
RFTN1, ATG2A, UBTD1 -> Complex 03096.1
CCN1, ADAMTS1 -> Complex 03097.1
SBF2, DNAJA4 -> Complex 03098.1
ZNF724, RPS19BP1, ZNF512 -> Complex 03099.1
HTRA2, HBP1, SKI, CRIPTO, RANBP9, GDF15, RMND5A, SPON1, GID8, PRG3, INSL6 -> Complex 03100.1
PTX3, DRICH1, ZNF852 -> Complex 03101.1
ZNF518B, IKZF5, CHD8 -> Complex 03102.1
MOSPD3, RNASE10 -> Complex 03103.1
IRF9, GLIPR2, WARS2 -> Complex 03104.1
MRPL58, MRPL43, MRPL1 -> Complex 03105.1
PLD2, TUBB, CAD, DNAJA1, RPS27, CAPS, TUBB6, TUBA4B -> Complex 03106.1
HGF, SDHB -> Complex 03107.1
SLC2A12, SLC25A28, CHST11 -> Complex 03108.1
UNC5CL, CHORDC1 -> Complex 03109.1
P36544, PPWD1 -> Complex 03110.1
NKAPL, NKAP, MYEF2 -> Complex 03111.1
PZP, POLR1H -> Complex 03112.1
ZNF143, RNF26 -> Complex 03113.1
LMO1, LSAMP, UBE3D, DNAAF2 -> Complex 03114.1
CIBAR1, CBY1 -> Complex 03115.1
EZR, MSN -> Complex 03116.1
ALDH1A2, ALDH2, CLPP -> Complex 03117.1
PLBD1, CABS1 -> Complex 03118.1
SPIN4, SPIN3, YRDC, SPINDOC, RPS6KB2, SPIN1 -> Complex 03119.1
